Events in order:
1. Molecular initiating event: Activation, ionotropic GABA Receptor chloride channel [molecular level]
2. Key event: Increased, Chloride conductance [cellular level]
3. Key event: Increased, Neuronal synaptic inhibition [cellular level]
4. Key event: Increased, Inhibitory postsynaptic potential [cellular level]
5. Key event: Induction, Somatic muscle paralysis [tissue level]
6. Key event: Inhibition, Feeding [individual level]
7. Adverse outcome: Increased Mortality [population level]

Causal links:
- Activation, ionotropic GABA Receptor chloride channel -> Increased, Chloride conductance (adjacent)
- Increased, Chloride conductance -> Increased, Neuronal synaptic inhibition (adjacent)
- Increased, Neuronal synaptic inhibition -> Increased, Inhibitory postsynaptic potential (adjacent)
- Increased, Inhibitory postsynaptic potential -> Induction, Somatic muscle paralysis (adjacent)
- Induction, Somatic muscle paralysis -> Increased Mortality (adjacent)
- Induction, Somatic muscle paralysis -> Inhibition, Feeding (adjacent)
- Inhibition, Feeding -> Increased Mortality (adjacent)

Prototypical stressors: Emamectin benzoate (CAS 155569-91-8)

Taxa (evidence): Daphnia magna

Name: Ionotropic gamma-aminobutyric acid receptor activation mediated neurotransmission inhibition leading to mortality
Adverse outcome pathway 160, AOP-Wiki. Short name: iGABAR activation leading to mortality

Regulatory relevance (Increased Mortality):
Increased mortality is one of the most common regulatory assessment endpoints, along with reduced growth and reduced reproduction.